Gene cluster studied by experiment.
Organism: Bacteroides xylanisolvens
Genome: FP929033.1, 4024208-4079442
Loci: BXY_32120-BXY_32390
Evidence: RNA-Seq, RT-PCR, qPCR
PMID: 26920945

Genes in order:

BXY_32120, 1-2766 (-): CAZyme, GH106
BXY_32130, 2766-4169 (-): CAZyme, GH28
BXY_32140, 4166-4768 (-): hypothetical protein
BXY_32150, 4719-6254 (-): CAZyme, GH28
BXY_32160, 6310-7548 (-): CAZyme, CE12
BXY_32170, 7679-10555 (-): CAZyme, GH2
BXY_32180, 10554-10682 (+): hypothetical protein
BXY_32190, 10844-13156 (+): CAZyme, GH43_18 + GH43_34 + CBM32
BXY_32200, 13787-15877 (+): CAZyme, GH42
BXY_32210, 15940-17322 (+): CAZyme, GH28
BXY_32220, 17411-18100 (+): hypothetical protein
BXY_32230, 18193-20274 (-): SusD family.
BXY_32240, 20299-23430 (-): transporter, TC 1.B.14.6.1
BXY_32260, 25047-26084 (+): hypothetical protein
BXY_32270, 26139-27764 (+): hypothetical protein
BXY_32280, 27825-31004 (+): transporter, TC 1.B.14.6.1
BXY_32290, 31026-33038 (+): SusD family.
BXY_32300, 33086-36136 (+): transporter, TC 1.B.14.6.1
BXY_32310, 36158-37879 (+): SusD family.
BXY_32320, 37957-40092 (+): CAZyme, PL11
BXY_32330, 40264-43662 (+): CAZyme, PL26
BXY_32340, 43981-45615 (-): CAZyme, CE12 + CE12
BXY_32350, 45745-46836 (-): CAZyme, GH105
BXY_32360, 47129-48970 (+): CAZyme, PL11_1
BXY_32370, 48974-50383 (+): CAZyme, GH105
BXY_32380, 50403-50717 (+): L-rhamnose 1-epimerase
BXY_32390, 50868-55235 (+): transcription factor, HTH_AraC,HTH_AraC,DBD-SUPERFAMILY + 0036286,DBD-SUPERFAMILY + 0035607

Together, these records describe pectin degradation locus of Bacteroides xylanisolvens (PUL0192).